MNXR171410: reaction in the MetaNetX namespace

Reaction: L-threonyl-[protein] + octanoyl-CoA = O-octanoyl-L-threonyl-[protein] + CoA
Not balanced or not checked.
Compounds:
- L-threonyl-[protein] (MNXM1090235; rheaG:11060)
- octanoyl-CoA (MNXM1093479; chebi:57386), C29H46N7O17P3S, charge -4, SMILES CCCCCCCC(=O)SCCNC(=O)CCNC(=O)[C@H](O)C(C)(C)COP(=O)([O-])OP(=O)([O-])OC[C@H]1O[C@@H](N2C=NC3=C2N=CN=C3N)[C@H](O)[C@@H]1OP(=O)([O-])[O-]
- O-octanoyl-L-threonyl-[protein] (MNXM1091090; rheaG:15485)
- CoA (MNXM727276; chebi:57287), C21H32N7O16P3S, charge -4, SMILES CC(C)(COP(=O)([O-])OP(=O)([O-])OC[C@H]1O[C@@H](N2C=NC3=C2N=CN=C3N)[C@H](O)[C@@H]1OP(=O)([O-])[O-])[C@@H](O)C(=O)NCCC(=O)NCCS

The same reaction in each source database:
- Rhea 59968: L-threonyl-[protein] + octanoyl-CoA = O-octanoyl-L-threonyl-[protein] + CoA
